biphosphinic palladacycle complex
Homo sapiens, Comparative Toxicogenomics Database, MeSH C534987

Biphosphinic palladacycle complex results in increased activity of protein:
- CASP3, CASP6 (PMID 19026616)

Interactions in context:
- N-(3-propylcarbamoyloxirane-2-carbonyl)-isoleucyl-proline inhibits the reaction [biphosphinic palladacycle complex results in increased activity of CASP3 protein] (PMID 19026616)
- N-(3-propylcarbamoyloxirane-2-carbonyl)-isoleucyl-proline inhibits the reaction [biphosphinic palladacycle complex results in increased activity of CASP6 protein] (PMID 19026616)
